# NR0B1-PGR complex

Organism: Homo sapiens
Source: CORUM
Cell line: T47D cells
Purification: coimmunoprecipitation
Reference: PMID 12771131

Progesterone receptor (PGR) agonists progesterone and promegestone (R5020) increase interaction between PGR and NR0B1 (DAX1).

Subunits (2):
- NR0B1 (nuclear receptor subfamily 0 group B member 1): Nuclear receptor subfamily 0 group B member 1
- PGR (progesterone receptor): Progesterone receptor

Synonyms: DAX1-PGR complex
Functions: nucleus; regulation of DNA-templated transcription; cellular response to progesterone stimulus
Drugs: Using luciferase reporter gene experiments in HeLa cells, it was shown that (the non-FDA approved progesterone receptor ligand) promegestone (R5020) increases the activity of the NR0B1-PGR complex (PMID: 12771131). The partial progesterone receptor antagonist mifepristone (RU486) increases the activity of the complex. However, in the presence of promegestone NR0B1 acts as repressor of progesterone receptor transactivation activity, in the presence of mifepristone not.
